Type: protein
Organism: Homo sapiens

Targets:
[this protein] up-regulates the activity of MASP1 by binding. PMID 11907111
[this protein] up-regulates the activity of MASP2 by binding. PMID 17204478

Regulator: FCN2
Identifier: Q15485
Protein name: Ficolin-2